MNXR129713: alcohol dehydrogenase

Reaction: propane-1,2-diol + NADP(+) = hydroxyacetone + H(+) + NADPH
Mass and charge balanced.
Compounds:
- propane-1,2-diol (MNXM1364595; chebi:16997), C3H8O2, charge 0, SMILES CC(O)CO
- NADP(+) (MNXM5; chebi:58349), C21H25N7O17P3, charge -3, SMILES NC(=O)C1=CC=C[N+]([C@@H]2O[C@H](COP(=O)([O-])OP(=O)([O-])OC[C@H]3O[C@@H](N4C=NC5=C4N=CN=C5N)[C@H](OP(=O)([O-])[O-])[C@@H]3O)[C@@H](O)[C@H]2O)=C1
- hydroxyacetone (MNXM1744; chebi:27957), C3H6O2, charge 0, SMILES CC(=O)CO
- H(+) (MNXM1; mnx:PROTON), H, charge 1, SMILES [H+]
- NADPH (MNXM738702; chebi:57783), C21H26N7O17P3, charge -4, SMILES NC(=O)C1=CN([C@@H]2O[C@H](COP(=O)([O-])OP(=O)([O-])OC[C@H]3O[C@@H](N4C=NC5=C4N=CN=C5N)[C@H](OP(=O)([O-])[O-])[C@@H]3O)[C@@H](O)[C@H]2O)C=CC1
EC numbers: 1.1.1.1 (alcohol dehydrogenase); 1.1.1.2 (alcohol dehydrogenase (NADP(+))); 1.1.1.21 (aldose reductase)

The same reaction in each source database:
- SABIO-RK 10434: H+ + NADPH + Hydroxyacetone = NADP+ + 1,2-Propanediol
